# dihydromethanopterin reductase (acceptor)
KEGG ortholog K18853
Symbol: dmrX
EC: 1.5.99.15

## Reactions catalysed
- 5,6,7,8-Tetrahydromethanopterin + Acceptor <=> 7,8-Dihydromethanopterin + Reduced acceptor (R10802)

## Pathways
- Folate biosynthesis (map00790)
- Biosynthesis of cofactors (map01240)

## Functional classification
- Enzymes > 1. Oxidoreductases > 1.5  Acting on the CH-NH group of donors > 1.5.99  With unknown physiological acceptors > 1.5.99.15  dihydromethanopterin reductase (acceptor)

## Cross-references
- COG: COG1036

## References
- Wang S et al. Discovery and characterization of the first archaeal dihydromethanopterin reductase, an iron-sulfur flavoprotein from Methanosarcina mazei. J Bacteriol 196:203-9 (2014) doi:10.1128/JB.00457-13
